KIDINS220 (kinase D-interacting substrate, 220kDa)
Signalling relations curated in SPIKE. Organism: Homo sapiens.

Interacts with: CDC73 (Y2H) [PMID 16169070]; MOB4 (Y2H) [PMID 16169070]